MNXR195889: reaction in the MetaNetX namespace

Reaction: 4,21-dehydrogeissoschizine = H(+) + cathenamine
Mass and charge balanced.
Compounds:
- 4,21-dehydrogeissoschizine (MNXM1368748; chebi:17294), C21H23N2O3, charge 1, SMILES C/C=C1/C=[N+]2CCC3=C(NC4=C3C=CC=C4)[C@@H]2C[C@@H]1/C(=C/O)C(=O)OC
- H(+) (MNXM1; mnx:PROTON), H, charge 1, SMILES [H+]
- cathenamine (MNXM5660; chebi:3472), C21H22N2O3, charge 0, SMILES COC(=O)C1=CO[C@@H](C)C2=CN3CCC4=C(NC5=CC=CC=C54)[C@@H]3C[C@H]12

The same reaction in each source database:
- KEGG R05846: 4,21-Dehydrogeissoschizine <=> Cathenamine
- MetaCyc RXN-19979: cathenamine <=> 4,21-dehydrogeissoschizine
- Rhea 72711: cathenamine + H(+) = 4,21-dehydrogeissoschizine
